TMEM35A (Homo sapiens): relations recorded in Comparative Toxicogenomics Database
This database curates links between chemicals and genes. Its gene-to-gene pairs are inferred by rule, often only because both genes are linked to the same chemical, so the cited papers may not show a direct effect.

TMEM35A has its expression controlled by NOG [PMID 27188386].
TMEM35A is affected by 4,4'-sulfonyldiphenol [PMID 27685785]; Aflatoxin B2 alpha [PMID 30157460]; CGP 52608 [PMID 28238834]; aflatoxin B1 [PMID 27153756]; all-trans-retinoic acid [PMID 21934132]; benzo[a]pyrene [PMID 27901495, 30157460]; benzo[a]pyrene diol epoxide I [PMID 20382639]; benzo[e]pyrene [PMID 30157460]; dorsomorphin [PMID 27188386]; ivermectin [PMID 32959892]; lead(0) [PMID 28903495]; levonorgestrel [PMID 19074003]; methapyrilene [PMID 30157460]; methylmercury chloride [PMID 28001369]; p-chloromercuribenzoic acid [PMID 26272509, 27188386]; phenylmercury acetate [PMID 26272509, 27188386]; sodium arsenite [PMID 28589171]; sunitinib [PMID 31533062]; testosterone undecanoate [PMID 19074003]; trichostatin A [PMID 24935251, 26272509, 27188386]; triclosan [PMID 30510588]; tunicamycin [PMID 22378314]; valproic acid [PMID 24935251, 25979313, 28001369]; vorinostat [PMID 27188386].
TMEM35A is in a complex with RORA.